RBPJ (Homo sapiens): relations recorded in Comparative Toxicogenomics Database
Pathway Commons computed the links between genes from records about chemicals. Many just mean that two genes share a chemical or a treatment in the cited papers.

RBPJ has its expression controlled by PSEN1 [PMID 22302987]; PSEN2 [PMID 22302987].
RBPJ has its state changed by OGA.
RBPJ is affected by 1-chloro-2,4-dinitrobenzene [PMID 17374397]; 4-(ethoxymethylene)-2-phenyloxazol-5-one [PMID 17374397]; 5-aza-2'-deoxycytidine [PMID 23300844]; 5-fluorouracil [PMID 16391804]; Arsenic [PMID 21291286, 25304211]; CGP 52608 [PMID 28238834]; Glyphosate [PMID 31295307]; N-benzyloxycarbonyl-L-leucyl-L-leucyl-L-leucinal [PMID 22302987]; acetylleucyl-leucyl-norleucinal [PMID 22302987]; all-trans-retinoic acid [PMID 33167477]; alpha phellandrene [PMID 25075043]; ammonium chloride [PMID 22302987]; aristolochic acid A [PMID 33212167]; arsenite(3-) [PMID 23974009]; benzene [PMID 19162166]; benzo[a]pyrene [PMID 27901495]; benzo[a]pyrene diol epoxide I [PMID 19150397]; butanal [PMID 26079696]; chloroquine [PMID 22302987]; cisplatin [PMID 23300844]; cobalt dichloride [PMID 19376846, 22202117]; cycloheximide [PMID 22302987]; dicrotophos [PMID 28302478]; disodium selenite [PMID 18175754]; enzalutamide [PMID 30940724].
RBPJ is affected by enzyme inhibitor [PMID 23301498]; fulvestrant [PMID 31601247]; hydrogen peroxide [PMID 20044591, 21179406]; ionomycin [PMID 23134680]; irinotecan [PMID 16391804, 18927307]; lactacystin [PMID 22302987]; nickel sulfate [PMID 17374397, 22714537]; phorbol 13-acetate 12-myristate [PMID 23134680]; sodium arsenite [PMID 29319823]; sunitinib [PMID 31533062]; triptonide [PMID 31866380]; valproic acid [PMID 23179753, 24383497, 25979313, 27188386]; zinc dichloride [PMID 22202117].
RBPJ is in a complex with RORA.